A biosynthetic gene cluster
Organism: Streptomyces rimosus subsp. paromomycinus (NCBI taxon 92743)
Biosynthetic class: NRPS, Type I; PKS
Locus: MH104947.1
Annotation: completeness unknown, quality questionable.

Genes, in cluster order
- lipMt (AYJ71711.1): SAM-dependent O-methyltransferase. predicted role: biosynthetic, additional; EC 2.1.1.-
- mloA (AYJ71712.1): non-ribosomal peptide synthetase. predicted role: biosynthetic; domain order AMP-binding - PCP
- mloB (AYJ71713.1): non-ribosomal peptide synthetase. predicted role: biosynthetic; domain order AMP-binding - PP-binding - Condensation_LCL
- mloC (AYJ71714.1): thioesterase. predicted role: biosynthetic, additional; domain order Thioesterase; EC 3.1.2.14
- mloD (AYJ71715.1): multidrug ABC transporter ATP-binding protein. predicted role: transport; EC 3.6.3.-
- mloE (AYJ71716.1): multidrug ABC transporter. predicted role: transport
- mloF (AYJ71717.1): cysteine synthase. predicted role: biosynthetic, additional; domains PALP; EC 2.5.1.47
- mloG (AYJ71718.1): ornithine cyclodeaminase. predicted role: biosynthetic, additional; EC 4.3.1.12
- mloH (AYJ71719.1): vitamin K-dependent carboxylase
- mloI (AYJ71720.1): non-ribosomal peptide synthetase. predicted role: biosynthetic; domain order Condensation_LCL - AMP-binding - PCP - Condensation_LCL - AMP-binding - PCP
- mloJ (AYJ71721.1): non-ribosomal peptide synthetase. predicted role: biosynthetic; domain order PKS_KS(Trans-AT-KS) - PCP - Condensation_LCL - AMP-binding - PCP - Condensation_LCL
- mloK (AYJ71722.1): acetyltransferase
- mloL (AYJ71723.1): phytoene dehydrogenase-like oxidoreductase. predicted role: biosynthetic, additional
- mloM (AYJ71724.1): LuxR family transcriptional regulator
- mloN (AYJ71725.1): oxidoreductase
- AYJ71726.1: hypothetical protein. predicted role: biosynthetic, additional; domains PF07366
- AYJ71727.1: two component LuxR family transcriptional regulator
- AYJ71728.1: two component transcriptional regulator, LuxR family

Assembly line
Modules named Unk have no recorded position, so they may be out of order or listed twice.
Module Unk01 on mloI (NRPS type1): adenylation selecting serine [Structure-based inference; Knock-out studies; ACVS assay]
Module Unk02 on mloI (NRPS type1): adenylation selecting aspartic acid branched, asparagine [Structure-based inference; Knock-out studies; ACVS assay]
Module Unk03 on mloJ (NRPS type1): adenylation selecting 2,3-diaminopropionic acid [Structure-based inference; Knock-out studies]

References: doi:10.1038/s41929-018-0178-2

This cluster makes malonomycin (MIBiG BGC0001942).

Compounds
- malonomycin: C13H18N4O9, 374.1074 Da; SMILES C(C1C(=C(C(=O)N1)C(=O)CC(C(=O)O)(C(=O)O)NC(=O)C(CO)N)O)N; database ids pubchem:54684011